# Putative lipase ATG15 (gene ATG15, UniProt P0CO61, HMDBP12123); also called Autophagy-related protein 15

Organism: Cryptococcus deneoformans B-3501A
EC: 3.1.1.3
Specific function: Lipase which is essential for lysis of subvacuolar cytoplasm to vacuole targeted bodies and intravacuolar autophagic bodies. Involved in the lysis of intravacuolar multivesicular body (MVB) vesicles. The intravacuolar membrane disintegration by ATG15 is critical to life span extension (By similarity).
Domains: Lipase_3 (PF01764)

## Pathways
Autophagy - yeast (map04138); Glycerolipid metabolism (map00561)

## Associated metabolites
Diacylglycerol

## Gene Ontology
Biological process: autophagy; lipid catabolic process
Cellular component: multivesicular body membrane; integral to membrane
Molecular function: triglyceride lipase activity

## References
PMID 15653466